Text mining of the figure suggests these Homo sapiens genes: RHOA, RHO, SCG2

Caption: Proposed mechanism for SCG2 expression in HSV- and reovirus-infected cells. Known avian reovirus AP-1 activation pathway molecules are shown in purple and blue. The proposed mammalian reovirus pathway is shown in red. The HSV signaling pathway is shown in green (based upon data reported in the literature and in this study).
Paper: Differential Reovirus-Specific and Herpesvirus-Specific Activator Protein 1 Activation of Secretogranin II Leads to Altered Virus Secretion. Alicia R. Berard, et al. J Virol. 2015 Dec 1;89(23):11954-11964. PMC4645345, F9
Pathway figure: Proposed mechanism for SCG2 expression in HSV- and reovirus-infected cells
